Protein-With-N-Terminal-D-AminoAcids (cpd27958) in ModelSEED biochemistry

formula C4H6N2O2R3, charge 1; SMILES *C(=O)[C@H](*)NC(=O)[C@@H](*)[NH3+]

Synonyms: a peptide with an N-terminal D-amino acid

MetaCyc Protein-With-N-Terminal-D-AminoAcids

Consumed in:
- H2O + Protein-With-N-Terminal-D-AminoAcids <=> H+ + D-Amino-Acids + Peptides (rxn18032, EC 3.4.11.19)
- H2O + Protein-With-N-Terminal-D-AminoAcids <=> N-Terminal amino acid + D-Amino-Acids (rxn44472, EC 3.4.11.19)